# galactooligosaccharide degradation locus of Bifidobacterium adolescentis (PUL0214)

Experimentally studied polysaccharide utilization locus (dbCAN-PUL).
Substrate: galactooligosaccharide
Direction: degradation
Organism: Bifidobacterium adolescentis
Genome: NC_008618.1, 1763016-1778475
Loci: BAD_RS07390-BAD_RS07430 (BAD_1400-BAD_1408)
Evidence: qRT-PCR
PMID: 25483279
CAZyme families: GH35,GH42
Paper: Diverse galactooligosaccharides consumption by bifidobacteria: implications of beta-galactosidase--LacS operon. 25483279, Biosci Biotechnol Biochem. 2015;79(4):664-72. doi: 10.1080/09168451.2014.987204. Epub 2014 Dec 6.

Galactooligosaccharides (GOS) possess prebiotic properties that specifically increase the number of bifidobacteria in the human intestine, thus giving health benefits to the host. Although the bifidogenic effect of GOS has been demonstrated in numerous studies, the utilization of GOS by specific bifidobacteria remains unclear. The goal of our study was to elucidate GOS consumption by specific bifidobacteria and gain insights into the mechanism. First, we examined GOS consumption by 14 bifidobacterial strains belonging to seven different species by comparing growth rate, carbohydrate consumption, and acid production. We then performed a transcription analysis in the case of one strong GOS consumer, Bifidobacterium adolescentis YIT 4011(T), to predict the operon contributing to GOS use. The study indicated the contribution of an operon consisted of LacS symporter and beta-galactosidase to bifidobacterial GOS consumption.

Genes in order:

BAD_RS07390, 1-1074 (-): transcription factor, LacI,DBD-SUPERFAMILY + 0036955
BAD_RS07395, 1119-3221 (-): CAZyme, GH42
BAD_RS07400, 3277-5532 (-): CAZyme, GH35
BAD_RS07405, 5574-6407 (-): transporter, TC 3.A.1.1.39
BAD_RS07410, 6404-7276 (-): transporter, TC 3.A.1.1.20
BAD_RS07415, 7468-8742 (-): signal transduction protein, SBP_bac_1
BAD_RS07420 (pdxT), 9296-9988 (-): pyridoxal 5'-phosphate synthase glutaminase subunit PdxT
BAD_RS07425 (pdxS), 10076-10951 (-): pyridoxal 5'-phosphate synthase lyase subunit PdxS
BAD_RS07430, 11375-15460 (-): transporter, TC 3.A.1.106.12